Cultivation of Melilotus officinalis as a source of bioactive compounds in association with soil recovery practices
Cultivation of Melilotus officinalis as a source of bioactive compounds in association with soil recovery practices. Isabel Nogues, et al. Front Plant Sci. 2023;14:1218594. PMC10523325, F9

Metabolic pathway analysis evidencing reactions from the citrate cycle (TCA), fatty acid biosynthesis, and fatty acid degradation. Relative abundances of several discriminating compounds in M. officinalis plants grown on Control, Inorganic, C-Low and C-High soils, are represented as box plots.
